REC107 (SGD:S000003782)
Organism: Saccharomyces cerevisiae S288C
Type: Gene Ontology causal activity model

Annotated activities:
- REC107 has no recorded molecular function [GO_REF:0000015]
- REC107 acts in reciprocal meiotic recombination [PMID 8536989]
Other statements:
- REC107 (located in condensed nuclear chromosome) [PMID 16783010]